Relations of Homo sapiens UPP2 in PathBank, through Pathway Commons
The pairs below are inferred automatically from reactions and complexes. Any citations are for those, not for the pair itself.

UPP2 catalyses a step that follows the step catalysed by FBP1; MAPK1; MAPK11; MAPK8; MINPP1; PPP1CA; PRKACB.
UPP2 catalyses a step that precedes the step catalysed by PGM1 [PMID 7488099, 11278417, 12084455, 12849978].